2-amino-1-methyl-6-(4-hydroxyphenyl)imidazo(4,5-b)pyridine
Oryctolagus cuniculus, Comparative Toxicogenomics Database, MeSH C077584

Interactions in context:
- ST1A8 protein results in increased sulfation of 2-amino-1-methyl-6-(4-hydroxyphenyl)imidazo(4,5-b)pyridine (PMID 11181495)
